oca2 (ZFIN:ZDB-GENE-070718-4)
Organism: Danio rerio
Type: Gene Ontology causal activity model

Annotated activities:
- oca2 acts causally upstream of or within melanin biosynthetic process [mutant phenotype: PMID 24330346]
- oca2 acts causally upstream of or within pigmentation [mutant phenotype: PMID 26744415]
- oca2 acts causally upstream of or within melanocyte differentiation [mutant phenotype: PMID 24330346]
- oca2 acts causally upstream of or within iridophore differentiation [mutant phenotype: PMID 24330346]